YtrA - Staphylococcaceae
Staphylococcaceae, RegPrecise 3

Biological process: Hypothetical ABC transporter
Regulator family: GntR/Others
Regulator type: Transcription factor
Regulation mode: repressor
Genomes: Staphylococcus aureus subsp. aureus N315 (5 genes); Staphylococcus epidermidis ATCC 12228 (5 genes); Staphylococcus haemolyticus JCSC1435 (5 genes); Staphylococcus saprophyticus subsp. saprophyticus ATCC 15305 (6 genes); Staphylococcus carnosus subsp. carnosus TM300 (5 genes); Staphylococcus capitis SK14 (5 genes)
Most common sites: TGTATATATTATGTATATACA, TGTGTATATTGTATATATACA, TGTATCTATAATGTATATACA, TGTGTATACTATTTATATACA, TGTATATATTGCGTATATACA, TGTATATATACAATATATACA

Regulated gene orthologs, most conserved first:
- ytrA (transcription regulator GntR family): 6 of 6 genomes (SA1748, SE1625, SH1021, SSP0856, Sca_1508, STACA0001_1986)
- ytrB (ABC transporter (ATP-binding protein)): 6 of 6 genomes (SA1747, SE1624, SH1022, SSP0857, Sca_1507, STACA0001_1985)
- SA1746 (putative membrane protein): 6 of 6 genomes (SA1746, SE1623, SH1023, SSP0859, Sca_1506, STACA0001_1984)
- SA1745 (ABC transporter (ATP-binding protein)): 6 of 6 genomes (SA1745, SE1622, SH1024, SSP0860, Sca_1505, STACA0001_1983)
- SA1744 (putative membrane protein): 6 of 6 genomes (SA1744, SE1621, SH1025, SSP0861, Sca_1504, STACA0001_1982)
